# Streptamine phosphate
KEGG compound C03177

Properties:
* Formula: C6H15N2O7P
* Exact mass: 258.0617
* Mol weight: 258.1663

Cross-references:
* PubChem: 6059
* ChEBI: 9279
* NIKKAJI: J2.741.275K
